MNXR168434: reaction in the MetaNetX namespace

Reaction: omega-hydroxy-3,7,11,15-tetramethyl-hexadecanoate + NADP(+) + H2O = H(+) + 3,7,11,15-tetramethylhexadecanoate + O2 + NADPH
Mass and charge balanced.

The same reaction in each source database:
- Rhea 43952: 3,7,11,15-tetramethylhexadecanoate + NADPH + O2 + H(+) = omega-hydroxy-3,7,11,15-tetramethyl-hexadecanoate + NADP(+) + H2O
